Pathway figure: Proposed miRNA-dependent regulatory pathway that participate in wheat male fertility transition
Paper: Uncovering Male Fertility Transition Responsive miRNA in a Wheat Photo-Thermosensitive Genic Male Sterile Line by Deep Sequencing and Degradome Analysis. Jian-Fang Bai, et al. Front Plant Sci. 2017;8:1370. PMC5550412, Figure 7

Caption: Proposed miRNA-dependent regulatory pathway that participate in wheat male fertility transition. CaBP, Ca2+ binding protein gene; AP2, APETALA2 gene; SPL, TaSPL-SBP-box gene family member; SCL, Scarecrow-like gene family; ARF, auxin response factor; LRR, leucine rich repeat gene; EXPB, β-expansins gene; NAM, NO APICAL MERISTEM gene family; PPR, pentatricopeptide repeat protein; MYB, myeloblastosis family transcription factor.
